XB-ART-34948:Defining synphenotype groups in Xenopus tropicalis by use of antisense morpholino oligonucleotides. (various GO sets)
Organism: Xenopus tropicalis
Type: Gene Ontology causal activity model

Activities:
1. activity of heatr5b [morpholino experiment: PMID 17112317]
   is causally upstream of or within axis elongation [morpholino experiment: PMID 17112317]

2. activity of dnal4 [morpholino experiment: PMID 17112317]
   is causally upstream of or within heart development [morpholino experiment: PMID 17112317]

3. activity of skida1 [morpholino experiment: PMID 17112317]
   is causally upstream of or within head morphogenesis [morpholino experiment: PMID 17112317]

4. activity of fzd8 [morpholino experiment: PMID 17112317]
   is causally upstream of or within neural tube closure [morpholino experiment: PMID 17112317]

5. activity of fzd6 [morpholino experiment: PMID 17112317]
   is causally upstream of or within neural tube closure [morpholino experiment: PMID 17112317]

6. activity of skida1 [morpholino experiment: PMID 17112317]
   is causally upstream of or within neural tube development [morpholino experiment: PMID 17112317]

7. activity of cdk2ap2 [morpholino experiment: PMID 17112317]
   is causally upstream of or within neural tube formation [morpholino experiment: PMID 17112317]

8. activity of padi2 [morpholino experiment: PMID 17112317]
   is causally upstream of or within somitogenesis [morpholino experiment: PMID 17112317]

9. activity of reep4 [morpholino experiment: PMID 17112317]
   is causally upstream of or within somitogenesis [morpholino experiment: PMID 17112317]

10. activity of tbx6 [morpholino experiment: PMID 17112317]
   is causally upstream of or within post-anal tail morphogenesis [morpholino experiment: PMID 17112317]
Other statements:
- axis elongation
- heatr5b
- molecular_function

Gene products: cdk2ap2, dnal4, fzd6, fzd8, heatr5b, padi2, reep4, skida1, tbx6